Causal activity model. Organism: Danio rerio.

1. activity of mipa [genetic interaction, mutant phenotype: PMID 39330988]
   is causally upstream of or within lens development in camera-type eye [genetic interaction, mutant phenotype: PMID 39330988]
2. activity of mipa [genetic interaction, mutant phenotype: PMID 39330988]
   is causally upstream of or within maintenance of lens transparency [genetic interaction, mutant phenotype: PMID 39330988]
3. activity of mipb [genetic interaction: PMID 39330988]
   is causally upstream of or within lens development in camera-type eye [genetic interaction: PMID 39330988]
4. activity of mipb [genetic interaction: PMID 39330988]
   is causally upstream of or within maintenance of lens transparency [genetic interaction: PMID 39330988]

Gene products: mipa, mipb

Model: enabled by mipa Drer